Caption: We have previously elucidated a positive feedback loop for the biosynthesis and action of TxA2, i.e. the COX-2/TxA2 pathway (Ref.). Briefly, in the inflammatory microenvironment of RA joints, lymphocytes and inflammatory cells like macrophages and neutrophils are recruited and produce many pro-inflammatory cytokines, such as TNF-α, IL-1β, IL-6, and IL-17 etc. By stimulation with these cytokines, the crucial molecules of COX-2 pathway, such as PGE2 and TxA2, were produced by those inflammatory cells and RA FLS. Through autocrine or paracrine signaling, TxA2 is able to specifically bind with its signature receptor TP, thereby activating several intracellular signals, MAPKs and PI3K/PKB pathways for instance. The transcription factor CREB and NF-κB can be subsequently activated, and thus inducing the expression of COX-2, TxAS, ACTN1, VEGF and other inflammatory cytokines. Therefore, a positive auto-regulatory feedback loop for the synthesis and action of TxA2 in inflammatory sites is formed and contributes to synovitis, a key role in pathogenesis of RA. It is thus suggested that the pharmacological approaches targeting COX-2/TxA2 pathway hold the potential as a novel add-on therapy in the treatments of RA. Both NSAIDs (including COXIBs) and DMARDs are typically prescribed medications for treatments of patients with RA. TxA2 is believed to be the non-target of NSAIDs and DMARDs. Importantly, the limitations and adverse effects of those drugs may be, at least in part, due to lack of the effects on the COX-2/TxA2 pathway. GL and GA are the major active components of licorice. Following oral administration in humans, GL is metabolized into GA in the gastrointestinal tract and GA can be totally absorbed. Fortunately, GL and GA have been reported to target the COX-2/TxA2 pathway. Therefore, GL or GA could be used as an adjunctive agent in RA treatments not only to enhance the therapeutic effects of NSAIDs/DMARDs but also to reduce the adverse effects associated with NSAIDs/DMARDs. Abbreviations: TNF, tumor necrosis factor; IL, interleukin; RA FLS, rheumatoid arthritis fibroblast-like synoviocytes; COX, cyclooxygenase; TxA2, thromboxane A2; TP, thromboxane A2 receptor; PGH2, prostaglandin H2; PGE2, prostaglandin E2; NSAIDs, non-steroidal anti-inflammatory drugs; DMARDs, disease modifying anti-rheumatic drugs; NF-κB, nuclear factor κB; CREB, cAMP response element-binding protein; MAPKs, mitogen activated protein kinases; PI3K, phosphoinositide-3-kinase; VEGF, vascular endothelial growth factor; ACTN1, α-actinin-1; MMPs, matrix metalloproteinase.
Paper: Can active components of licorice, glycyrrhizin and glycyrrhetinic acid, lick rheumatoid arthritis?. Qing-Chun Huang, et al. Oncotarget. 2016 Jan 12;7(2):1193-1202. PMC4811453, F3
Pathway figure: Can active components of licorice, glycyrrhizin and glycyrrhetinic acid, lick rheumatoid arthritis?
